Pentose phosphate pathway in Trichophyton mentagrophytes (strain ATCC MYA-4681 / CBS 112371) (Arthroderma benhamiae)

Class: Carbohydrate degradation

Sub-pathway: D-ribulose 5-phosphate from D-glucose 6-phosphate (oxidative stage)
Step 2 of 3: Probable 6-phosphogluconolactonase ARB_02015, gene ARB_02015, UniProt D4B0N9, EC 3.1.1.31
  6-phospho-D-glucono-1,5-lactone + H2O = 6-phospho-D-gluconate + H(+) [RHEA:12556]
  Location: Secreted
  Evidence for the pathway: curator inference
